lactoyl-CoA dehydratase
Rhea reaction RHEA:34691

Enzyme classification: EC 4.2.1.54, lactoyl-CoA dehydratase
Equation: (R)-lactoyl-CoA = acryloyl-CoA + H2O
Left side:
- (R)-lactoyl-CoA [(R)-lactoyl-CoA(4−)]: CHEBI:70980; formula C24H36N7O18P3S, charge -4; SMILES C[C@@H](O)C(=O)SCCNC(=O)CCNC(=O)[C@H](O)C(C)(C)COP(=O)([O-])OP(=O)([O-])OC[C@H]1O[C@@H](n2cnc3c(N)ncnc32)[C@H](O)[C@@H]1OP(=O)([O-])[O-]
Right side:
- acryloyl-CoA [acryloyl-CoA(4−)]: CHEBI:57367; formula C24H34N7O17P3S, charge -4; SMILES C=CC(=O)SCCNC(=O)CCNC(=O)[C@H](O)C(C)(C)COP(=O)([O-])OP(=O)([O-])OC[C@H]1O[C@@H](n2cnc3c(N)ncnc32)[C@H](O)[C@@H]1OP(=O)([O-])[O-]
- H2O [water]: CHEBI:15377; formula H2O, charge 0; SMILES O
Reaction SMILES (left to right): C[C@@H](O)C(=O)SCCNC(=O)CCNC(=O)[C@H](O)C(C)(C)COP(=O)([O-])OP(=O)([O-])OC[C@H]1O[C@@H](N2C=NC3=C2N=CN=C3N)[C@H](O)[C@@H]1OP(=O)([O-])[O-]>>C=CC(=O)SCCNC(=O)CCNC(=O)[C@H](O)C(C)(C)COP(=O)([O-])OP(=O)([O-])OC[C@H]1O[C@@H](N2C=NC3=C2N=CN=C3N)[C@H](O)[C@@H]1OP(=O)([O-])[O-].[H]O[H]
Status: approved, chemically balanced.
Gene Ontology function: GO:0018819 lactoyl-CoA dehydratase activity
Cross-references: MetaCyc LACTOYL-COA-DEHYDRATASE-RXN; KEGG R02963

Enzymes curated in Swiss-Prot (2 proteins, 1 organisms):
- Anaerotignum propionicum (Clostridium propionicum): lcdB, Lactoyl-CoA dehydratase subunit beta (G3KIM3); lcdA, Lactoyl-CoA dehydratase subunit alpha (G3KIM4)

Literature: PMID:1597194, PMID:6586495, PMID:3026450, PMID:4055736
